Curated chemical-gene interactions, Comparative Toxicogenomics Database
Organism: Mus musculus

The compound results in increased phosphorylation of protein:
- Camk4, Creb1, Mapk1, Mapk3, Prkaca (PMID 30841431)
- Itpr1 (PMID 31054273)

The compound results in increased expression of protein:
- Bcl2, Bcl2l1 (PMID 30841431)
- Plcb1 (PMID 31054273)

The compound results in increased expression of mRNA:
- Bcl2, Bcl2l1 (PMID 30841431)

Interactions in context:
- the compound inhibits the reaction [Thapsigargin results in decreased expression of BCL2 protein] (PMID 30841431)
- the compound inhibits the reaction [Thapsigargin results in decreased expression of BCL2L1 protein] (PMID 30841431)
- the compound inhibits the reaction [Thapsigargin results in increased expression of CASP12 protein modified form] (PMID 30841431)
- the compound inhibits the reaction [Thapsigargin results in increased cleavage of CASP3 protein] (PMID 30841431)
- the compound inhibits the reaction [Thapsigargin results in increased cleavage of CASP9 protein] (PMID 30841431)
- 2-(2-amino-3-methoxyphenyl)-4H-1-benzopyran-4-one inhibits the reaction [the compound results in increased phosphorylation of CREB1 protein] (PMID 30841431)
- KN 62 inhibits the reaction [the compound results in increased phosphorylation of CREB1 protein] (PMID 30841431)
- N-(2-(4-bromocinnamylamino)ethyl)-5-isoquinolinesulfonamide inhibits the reaction [the compound results in increased phosphorylation of CREB1 protein] (PMID 30841431)
- the compound binds to and results in increased activity of GPR55 protein (PMID 30841431)
- 1-(6-((3-methoxyestra-1,3,5(10)-trien-17-yl)amino)hexyl)-1H-pyrrole-2,5-dione inhibits the reaction [[the compound co-treated with Glucose] results in increased secretion of INS1 protein] (PMID 31054273)
- [the compound co-treated with Glucose] results in increased secretion of INS1 protein (PMID 31054273)

Effects on cell and tissue processes:
- the compound inhibits the reaction [(3R)-((2,3-dihydro-5-methyl-3-((4-morpholinyl)methyl)pyrrolo-(1,2,3-de)-1,4-benzoxazin-6-yl)(1-naphthalenyl))methanone results in decreased behavioral response to pain], in Tail (PMID 28807673)
- the compound results in decreased cell projection morphogenesis, in Corpus Striatum, Microglia, Cell Surface Extensions (PMID 28807673)
- 1-(6-((3-methoxyestra-1,3,5(10)-trien-17-yl)amino)hexyl)-1H-pyrrole-2,5-dione inhibits the reaction [the compound promotes the reaction [[Glucose affects cellular calcium ion homeostasis] which results in increased abundance of Calcium]], in Insulin-Secreting Cells, Cell Line, Intracellular Space (PMID 31054273)
- 2-aminoethoxydiphenyl borate inhibits the reaction [the compound promotes the reaction [[Glucose affects cellular calcium ion homeostasis] which results in increased abundance of Calcium]], in Insulin-Secreting Cells, Cell Line, Intracellular Space (PMID 31054273)
- the compound affects cellular calcium ion homeostasis, in Insulin-Secreting Cells, Cell Line, Intracellular Space (PMID 31054273)
- [the compound affects cellular calcium ion homeostasis] which results in increased abundance of Calcium, in Insulin-Secreting Cells, Cell Line, Intracellular Space (PMID 31054273)
- the compound promotes the reaction [[Glucose affects cellular calcium ion homeostasis] which results in increased abundance of Calcium], in Insulin-Secreting Cells, Cell Line, Intracellular Space (PMID 31054273)
- xestospongin C inhibits the reaction [[the compound affects cellular calcium ion homeostasis] which results in increased abundance of Calcium], in Insulin-Secreting Cells, Cell Line, Intracellular Space (PMID 31054273)
- xestospongin C inhibits the reaction [the compound promotes the reaction [[Glucose affects cellular calcium ion homeostasis] which results in increased abundance of Calcium]], in Insulin-Secreting Cells, Cell Line, Intracellular Space (PMID 31054273)
- Y 27632 inhibits the reaction [[the compound affects cellular calcium ion homeostasis] which results in increased abundance of Calcium], in Insulin-Secreting Cells, Cell Line, Intracellular Space (PMID 31054273)
- Y 27632 inhibits the reaction [the compound promotes the reaction [[Glucose affects cellular calcium ion homeostasis] which results in increased abundance of Calcium]], in Insulin-Secreting Cells, Cell Line, Intracellular Space (PMID 31054273)
- the compound results in increased large conductance calcium-activated potassium channel activity, in Aorta, Endothelium (PMID 29355732)
- the compound results in increased membrane depolarization, in Aorta, Endothelial Cells (PMID 29355732)
- paxilline inhibits the reaction [the compound results in increased membrane depolarization], in Aorta, Endothelial Cells (PMID 29355732)
- the compound results in decreased microglial cell proliferation, in Corpus Striatum (PMID 28807673)
- the compound inhibits the reaction [Thapsigargin results in increased negative regulation of cell population proliferation], in Insulin-Secreting Cells, Cell Line (PMID 30841431)
- the compound results in increased negative regulation of endoplasmic reticulum stress-induced intrinsic apoptotic signaling pathway, in Insulin-Secreting Cells, Cell Line (PMID 30841431)
- the compound inhibits the reaction [(3R)-((2,3-dihydro-5-methyl-3-((4-morpholinyl)methyl)pyrrolo-(1,2,3-de)-1,4-benzoxazin-6-yl)(1-naphthalenyl))methanone results in increased negative regulation of locomotion], in Body Regions (PMID 28807673)
- [Cannabidiol results in increased negative regulation of response to drug] which results in decreased susceptibility to the compound, in Body Regions (PMID 28807673)
- the compound results in increased negative regulation of systemic arterial blood pressure, in Arteries (PMID 17704827)
- the compound inhibits the reaction [Thapsigargin results in increased positive regulation of apoptotic process], in Insulin-Secreting Cells, Cell Line (PMID 30841431)
- CREB1 protein promotes the reaction [the compound inhibits the reaction [Thapsigargin results in increased positive regulation of apoptotic process]], in Insulin-Secreting Cells, Cell Line (PMID 30841431)
- GPR55 protein promotes the reaction [the compound inhibits the reaction [Thapsigargin results in increased positive regulation of apoptotic process]], in Insulin-Secreting Cells, Cell Line (PMID 30841431)
- the compound inhibits the reaction [[1-Methyl-4-phenyl-1,2,3,6-tetrahydropyridine co-treated with Probenecid] results in increased positive regulation of cell size], in Corpus Striatum, Microglia, Cell Body (PMID 28807673)
- the compound inhibits the reaction [[1-Methyl-4-phenyl-1,2,3,6-tetrahydropyridine co-treated with Probenecid] results in increased positive regulation of neuron death], in Substantia Nigra, Dopaminergic Neurons (PMID 28807673)
- the compound inhibits the reaction [(3R)-((2,3-dihydro-5-methyl-3-((4-morpholinyl)methyl)pyrrolo-(1,2,3-de)-1,4-benzoxazin-6-yl)(1-naphthalenyl))methanone results in decreased temperature homeostasis], in Body Regions (PMID 28807673)
- 1,3-dimethoxy-5-methyl-2-(3-methyl-6-(1-methylethenyl)-2-cyclohexen-1-yl)benzene inhibits the reaction [the compound inhibits the reaction [Phenylephrine results in increased vasoconstriction]], in Mesenteric Arteries (PMID 17704827)
- the compound inhibits the reaction [Phenylephrine results in increased vasoconstriction], in Mesenteric Arteries (PMID 17704827)
- the compound results in increased vasodilation, in Mesenteric Arteries (PMID 10570211)
- Rimonabant inhibits the reaction [the compound results in increased vasodilation], in Mesenteric Arteries (PMID 10570211)

Compound: 4-(3-3,4-p-menthadien-(1,8)-yl)olivetol (MeSH C479832)
